Kinetic measurements of one enzymatic reaction
Saccharomyces cerevisiae: protein-tyrosine-phosphatase (EC 3.1.3.48), CDC14 (Q00684). Source: Kinetic and Mechanistic Studies of a Cell Cycle Protein Phosphatase Cdc14 (PMID 15128740).
  - forward direction; rate law Michaelis-Menten; recombinant; pH 7, 30 °C; Km(4-Cyanophenyl phosphate) 0.0108 ± 0.0009 M, kcat/Km(4-Cyanophenyl phosphate) 311 ± 2 M^-1 s^-1, pKa 7.95, kcat 3.35 ± 0.02 s^-1

Reaction: H2O + 4-Cyanophenyl phosphate <-> Phosphate + 4-Cyanophenol (SABIO-RK)